Signaling pathways controlling ENS precursor migration and lamellipodia formation
Vitamin A facilitates enteric nervous system precursor migration by reducing Pten accumulation. Ming Fu, et al. Development. 2010 Feb 15;137(4):631-640. PMC2827616, F8

Signaling pathways controlling ENS precursor migration and lamellipodia formation. (A) This simplified pathway shows that Ret activation by GDNF causes Pik3 activation, generating PIP3 and activating Cdc42 and Rac1 as part of a positive-feedback loop at the leading edge of migrating cells. Rac1 is crucial for lamellipodia formation. Pten reverses Pik3 activity and stops the positive-feedback loop. RA signaling reduces Pten protein abundance in the most actively migrating ENS precursors in vitro and at the leading edge of the wavefront of Ret+ cells organ culture. (B) A model of how cells polarize in response to chemoattractants. In the absence of chemoattractant, signaling proteins might be distributed throughout the cell. In actively migrating cells, Cdc42, Rac1, PIP3 and Pik3 accumulate at the front edge of the cell, inducing cytoskeletal changes and lamellipodia formation. Pten, Rho and Rho kinase (Rock) become restricted to the trailing edge of the cell. High levels of Pten in ENS precursors deprived of Rar signaling disrupts the positive-feedback loop and causes loss of the cell polarity needed for migration.

Candidate Mus musculus genes, from OCR of the figure and alias matching: Gfra1, Gdnf, She, Ret, Grb2, Cdc42, Pten, Rac1, Rho
